Reaction: NAD+ + 17alpha,20alpha-Dihydroxypregn-4-en-3-one <-> NADH + H+ + 17alpha-Hydroxyprogesterone (SABIO-RK)
MetaNetX Reaction: MNXR151418
Rhea Reaction: 15853

Rattus norvegicus: 3(or 17)beta-hydroxysteroid dehydrogenase (EC 1.1.1.51), Akr1c12 (Q2MHD9). Source: Molecular cloning of a novel type of rat cytoplasmic 17beta-hydroxysteroid dehydrogenase distinct from the type 5 isozyme (PMID 16788056).
  17alpha,20alpha-Dihydroxypregn-4-en-3-one + NAD+ => H+ + NADH + 17alpha-Hydroxyprogesterone; tissue liver; rate law Michaelis-Menten; recombinant; pH 7.4, 25 °C; Km(17alpha,20alpha-Dihydroxypregn-4-en-3-one) 1.2e-05 M, concentration(NAD+) 0.001 M, kcat 0.1317 s^-1, kcat/Km(17alpha,20alpha-Dihydroxypregn-4-en-3-one) 1.1e+04 M^-1 s^-1
  17alpha-Hydroxyprogesterone + H+ + NADH => NAD+ + 17alpha,20alpha-Dihydroxypregn-4-en-3-one; tissue liver; rate law Michaelis-Menten; recombinant; pH 7.4, 25 °C; kcat/Km(17alpha-Hydroxyprogesterone) 1.667e+04 M^-1 s^-1, Km(17alpha-Hydroxyprogesterone) 2.5e-06 M, kcat 0.04167 s^-1, concentration(NADH) 0.0001 M